Sulfite oxidase (gene SUOX, UniProt Q3MHX0, BMDBP00031)

Organism: Bos taurus
Type: enzyme
General function: Involved in electron carrier activity

Associated metabolites
Heme

Pathways
Sulfate/Sulfite Metabolism (SMP0087216)